Pathway figure: Targeting mitochondria using endogenous cardioprotective strategies
Paper: Mitochondria in acute myocardial infarction and cardioprotection. Chrishan J.A. Ramachandra, et al. EBioMedicine. 2020 Jul;57:102884. PMC7355051, F3
Text mining of the figure suggests these Homo sapiens genes: MFN2, STAT3, GC, GSK3B
Text mining of the figure suggests these Mus musculus genes: Mfn2, Stat3, Gc, Gsk3b, Pt

Caption: Targeting mitochondria using endogenous cardioprotective strategies. Scheme showing the recruitment of signalling pathways by ischaemic conditioning that converge on mitochondria to confer cardioprotection. Many of these signaling pathways reduce myocardial infarct size by inhibiting MPTP opening at the onset of reperfusion through the opening of mitochondrial channels (such as mitoK and Cx43), the activation of cytoprotective kinase cascades (MEK1/2-Erk1/2 and PI3K-Akt of the RISK pathway, and JAK-STAT3 of the SAFE pathway), or the release of nitric oxide and activation of cGMP. In addition, the PINK1-Parkin-Mfn2 mitophagy pathway is also activated by these endogenous cardioprotective strategies. Ischaemic preconditioning, IPC; ischaemic postconditioning, IPost, remote ischaemic conditioning, RIC; reperfusion injury salvage kinase, RISK; survival activating factor enhancement, SAFE; phosphatidylinositol 3 kinase, PI3K; nitric oxide synthase, NOS; nitric oxide, NO; protein kinase G, PKG; protein kinase C, PKC; extracellular regulated kinase 1 and 2, Erk 1/2; glycogen synthase kinase 3β, GSK3ß; Janus-activated kinase, JAK; signal transducer and activator of transcription, STAT; mitochondrial permeability transition pore, MPTP; oxidative phosphorylation, OXPHOS; connexin 43, Cx43.
